Caption: Composite changes in markers of the insulin-signaling pathway and their relationship with insulin sensitivity in the liver (left panel), muscle (middle panel), and adipose tissue (right panel) in GD90 fetuses. Liver: prenatal T activates mTOR and its downstream regulator p70S6K, indicating increased hepatic insulin sensitivity. Muscle: decreased p-GSK3β characterizes increased activity of this enzyme, suggesting decreased insulin sensitivity in the muscle. Adipose tissue: no detectable changes in p-AKT, p-mTOR, p-ERK, p-p70S6K, and p-GSK3β were observed, indicating normal insulin sensitivity. The open arrows represent proposed mechanisms for development of insulin resistance in each tissue; ↓: decreased expression; ↑: increased expression; (–): unaltered expression. Red arrow indicates results from this study; yellow box: no change; green box: increased expression; and orange box: decreased expression.
Paper: Developmental Programming: Prenatal Testosterone Excess and Insulin Signaling Disruptions in Female Sheep. Chunxia Lu, et al. Biol Reprod. 2016 May;94(5):113. PMC4939741, FIG. 6
Pathway figure: Composite changes in markers of the insulin-signaling pathway and their relationship with insulin sensitivity in the liver (left panel), muscle (middle panel), and adipose tissue (right panel) in GD90 fetuses
